Complex V
Mus musculus, MitoCarta3.0 (Rath et al. 2021, PMID:33174596)

Parent terms: is a OXPHOS
Child terms with annotated genes: CV subunits (21); CV assembly factors (5)

CV subunits (21):
Atp5f1a, Atp5f1b, Atp5f1c, Atp5f1d, Atp5f1e, Atp5if1, Atp5mc1, Atp5mc2, Atp5mc3, Atp5me, Atp5mf, Atp5mg, Atp5mj, Atp5mk, Atp5pb, Atp5pd, Atp5pf, Atp5po, Dmac2l, mt-Atp6, mt-Atp8

CV assembly factors (5):
Atpaf1, Fmc1, Atpsckmt, Atpaf2, Tmem70
